# Cdr2 medial cortical node complex
Organism: Schizosaccharomyces pombe 972h-
Complex Portal accession: CPX-26730

Acts to control cell division by regulating cell surface area and thus size-dependent control of entry into mitosis. Forms punctate structures (nodes) on the medial cortex to regulate the wee1 protein kinase which phosphorylates and inhibits Cdk1, preventing mitotic entry during interphase.

Properties: cdr2 recruits both cdr1 and wee1 to the nodes where cdr1 directly phosphorylates the wee1 kinase domain to inhibit its catalytic activity. GTP-bound arf6 promotes stable node coalescence by promoting multivalent protein–protein and protein–lipid interactions.

Gene Ontology: protein serine/threonine kinase activity (GO:0004674); mitotic G2 cell size control checkpoint signaling (GO:0031569); Cdr2 medial cortical node complex (GO:0110115)

Components:
1. cdr1 (Mitosis inducer protein kinase cdr1, UniProt P07334)
2. wee1 (Mitosis inhibitor protein kinase wee1, UniProt P07527)
3. cdr2 (Mitosis inducer protein kinase cdr2, UniProt P87050)
4. arf6 (ADP-ribosylation factor 6, UniProt Q9Y7Z2)

EC: 2.7.11.1
Rhea reactions: RHEA:17989, RHEA:46608
Evidence: biological system reconstruction evidence based on inference from background scientific knowledge used in manual assertion (ECO:0005547)
References: PMID 28924043, PMID 34958661